BECN1: innate immunity interactions
Curated in InnateDB. Organism: Homo sapiens.

ATG14 interacts with BECN1 (physical association). anti tag coimmunoprecipitation, epithelial cell, embryonic kidney cell line, PMID 18843052; tandem affinity purification, epithelial cell, breast adenocarcinoma cell line, PMID 19270696; anti tag coimmunoprecipitation, epithelial cell, breast adenocarcinoma cell line, PMID 19270696; two hybrid, PMID 19270696; tandem affinity purification, epithelial cell, osteosarcoma cell line, PMID 19050071; coimmunoprecipitation, epithelial cell, osteosarcoma cell line, PMID 19050071; anti tag coimmunoprecipitation, epithelial cell, embryonic kidney cell line, PMID 19050071; affinity chromatography technology, PMID 20562859; two hybrid, PMID 22081109; affinity chromatography technology, PMID 20711182; affinity chromatography technology, PMID 19270696; affinity chromatography technology, PMID 24980960; affinity chromatography technology, PMID 18843052; affinity chromatography technology, PMID 19050071
BCL2 interacts with BECN1 (physical association). anti tag coimmunoprecipitation, epithelial cell, cervical cancer cell line, PMID 19347031; coimmunoprecipitation, epithelial cell, cervical cancer cell line, PMID 17438366; tandem affinity purification, epithelial cell, osteosarcoma cell line, PMID 19050071; two hybrid, PMID 16179260; anti tag coimmunoprecipitation, epithelial cell, embryonic kidney cell line, PMID 16179260; coimmunoprecipitation, epithelial cell, cervical cancer cell line, PMID 16179260; anti bait coimmunoprecipitation, epithelial cell, prostate adenocarcinoma cell, PMID 19273585; anti bait coimmunoprecipitation, epithelial cell, pancreatic adenocarcinoma cell line, PMID 20622903; affinity chromatography technology, PMID 21543763; affinity chromatography technology, PMID 20889974; anti tag coimmunoprecipitation, PMID 19050071; affinity chromatography technology, PMID 21358617; affinity chromatography technology, PMID 20010695; affinity chromatography technology, PMID 23564079; anti bait coimmunoprecipitation, PMID 19959994; anti tag coimmunoprecipitation, PMID 21358617; anti tag coimmunoprecipitation, PMID 23954414; anti bait coimmunoprecipitation, PMID 24034250; affinity chromatography technology, PMID 23316280; affinity chromatography technology, PMID 21971985; affinity chromatography technology, PMID 23479509; affinity chromatography technology, PMID 22622204; affinity chromatography technology, PMID 23504944; affinity chromatography technology, PMID 20711182; affinity chromatography technology, PMID 19347031; affinity chromatography technology, PMID 19050071
BCL2 interacts with BECN1 (physical association; BECN1 dna). anti tag coimmunoprecipitation, epithelial cell, cervical cancer cell line, PMID 19347031; coimmunoprecipitation, epithelial cell, cervical cancer cell line, PMID 17438366; tandem affinity purification, epithelial cell, osteosarcoma cell line, PMID 19050071; two hybrid, PMID 16179260; anti tag coimmunoprecipitation, epithelial cell, embryonic kidney cell line, PMID 16179260; coimmunoprecipitation, epithelial cell, cervical cancer cell line, PMID 16179260; anti bait coimmunoprecipitation, epithelial cell, prostate adenocarcinoma cell, PMID 19273585; anti bait coimmunoprecipitation, epithelial cell, pancreatic adenocarcinoma cell line, PMID 20622903; affinity chromatography technology, PMID 21543763; affinity chromatography technology, PMID 20889974; anti tag coimmunoprecipitation, PMID 19050071; affinity chromatography technology, PMID 21358617; affinity chromatography technology, PMID 20010695; affinity chromatography technology, PMID 23564079; anti bait coimmunoprecipitation, PMID 19959994; anti tag coimmunoprecipitation, PMID 21358617; anti tag coimmunoprecipitation, PMID 23954414; anti bait coimmunoprecipitation, PMID 24034250; affinity chromatography technology, PMID 23316280; affinity chromatography technology, PMID 21971985; affinity chromatography technology, PMID 23479509; affinity chromatography technology, PMID 22622204; affinity chromatography technology, PMID 23504944; affinity chromatography technology, PMID 20711182; affinity chromatography technology, PMID 19347031; affinity chromatography technology, PMID 19050071
BCL2A1 interacts with BECN1 (physical association). anti bait coimmunoprecipitation, monocyte, peripheral blood, PMID 21167304
BCL2L1 interacts with BECN1 (physical association). anti tag coimmunoprecipitation, PMID 19180116; coimmunoprecipitation, myeloblast, promyelocytic leukemia cell line, PMID 18628207; pull down, epithelial cell, embryonic kidney cell line, PMID 17659302; isothermal titration calorimetry, PMID 18641390; pull down, fibroblast, kidney, PMID 18641390; coimmunoprecipitation, epithelial cell, osteosarcoma cell line, PMID 19049976; anti tag coimmunoprecipitation, epithelial cell, cervical cancer cell line, PMID 19713971; affinity chromatography technology, PMID 18628207; affinity chromatography technology, PMID 22219388; affinity chromatography technology, PMID 18641390; affinity chromatography technology, PMID 19049976; affinity chromatography technology, PMID 19180116
BECN1 interacts with 1700021K19Rik (physical association). anti tag coimmunoprecipitation, epithelial cell, embryonic kidney cell line, PMID 19270696
BECN1 interacts with AMBRA1 (physical association). two hybrid, PMID 20417604; anti tag coimmunoprecipitation, fibroblast, fibrosarcoma cell line, PMID 20417604; affinity chromatography technology, PMID 20562859; affinity chromatography technology, PMID 21358617; anti tag coimmunoprecipitation, PMID 21358617; anti bait coimmunoprecipitation, PMID 21358617; anti bait coimmunoprecipitation, PMID 23974797; affinity chromatography technology, PMID 23974797; affinity chromatography technology, PMID 20711182
BECN1 interacts with E2F1 (physical association; BECN1 dna). chromatin immunoprecipitation assay, epithelial cell, cervical cancer cell line, PMID 11564866
BECN1 interacts with GOPC (physical association). pull down, epithelial cell, embryonic kidney cell line, PMID 19837375; affinity chromatography technology, PMID 12372286
BECN1 interacts with JUN (transcriptional regulation; BECN1 dna). chromatin immunoprecipitation assay, epithelial cell, hepatoma cell line, PMID 19060920
BECN1 interacts with KIAA0226 (physical association). tandem affinity purification, epithelial cell, breast adenocarcinoma cell line, PMID 19270696; anti tag coimmunoprecipitation, epithelial cell, breast adenocarcinoma cell line, PMID 19270696; affinity chromatography technology, PMID 20562859; affinity chromatography technology, PMID 19270696; affinity chromatography technology, PMID 24980960
BECN1 interacts with MIR30A (transcriptional regulation; MIR30A rna). enzymatic study, glioblast, glioblastoma cell line, PMID 19535919
BECN1 interacts with NLRP4 (physical association). anti bait coimmunoprecipitation, epithelial cell, cervical cancer cell line, PMID 21209283
BECN1 interacts with Ncf2 (physical association). anti tag coimmunoprecipitation, epithelial cell, embryonic kidney cell line, PMID 17891140
BECN1 interacts with PIK3R4 (physical association). anti tag coimmunoprecipitation, epithelial cell, embryonic kidney cell line, PMID 18843052; tandem affinity purification, epithelial cell, breast adenocarcinoma cell line, PMID 19270696; tandem affinity purification, epithelial cell, osteosarcoma cell line, PMID 19050071; affinity chromatography technology, PMID 20562859; anti tag coimmunoprecipitation, PMID 19050071; affinity chromatography technology, PMID 20711182; affinity chromatography technology, PMID 19270696; affinity chromatography technology, PMID 19050071
BECN1 interacts with PINK1 (physical association). two hybrid, PMID 20057503; pull down, epithelial cell, cervical cancer cell line, PMID 20057503; anti tag coimmunoprecipitation, epithelial cell, cervical cancer cell line, PMID 20057503; coimmunoprecipitation, epithelial cell, neuroblastoma cell line, PMID 20057503; fluorescent resonance energy transfer, epithelial cell, cervical cancer cell line, PMID 20057503
BECN1 interacts with RBL1 (physical association; BECN1 dna). chromatin immunoprecipitation assay, epithelial cell, cervical cancer cell line, PMID 11564866
BECN1 interacts with SH3GLB1 (physical association). coimmunoprecipitation, epithelial cell, embryonic kidney cell line, PMID 17891140
BECN1 interacts with UVRAG (physical association). anti tag coimmunoprecipitation, epithelial cell, embryonic kidney cell line, PMID 18843052; tandem affinity purification, epithelial cell, breast adenocarcinoma cell line, PMID 19270696; anti tag coimmunoprecipitation, epithelial cell, breast adenocarcinoma cell line, PMID 19270696; two hybrid, PMID 19270696; tandem affinity purification, epithelial cell, osteosarcoma cell line, PMID 19050071; anti tag coimmunoprecipitation, epithelial cell, embryonic kidney cell line, PMID 19050071; affinity chromatography technology, PMID 20562859; two hybrid, PMID 22081109; affinity chromatography technology, PMID 19270696; affinity chromatography technology, PMID 18843052; affinity chromatography technology, PMID 19050071
BECN1 interacts with VMP1 (physical association). coimmunoprecipitation, epithelial cell, cervical cancer cell line, PMID 19056683
BECN1 physically associates with BECN1 (physical association). tandem affinity purification, epithelial cell, breast adenocarcinoma cell line, PMID 19270696; tandem affinity purification, epithelial cell, osteosarcoma cell line, PMID 19050071; pull down, fibroblast, kidney, PMID 18641390; affinity chromatography technology, PMID 20501938; two hybrid array, PMID 22028648; anti tag coimmunoprecipitation, PMID 24034250; affinity chromatography technology, PMID 19270696; affinity chromatography technology, PMID 18641390
BECN1 physically associates with BECN1 (physical association; BECN1 as self, BECN1 as self). tandem affinity purification, epithelial cell, breast adenocarcinoma cell line, PMID 19270696; tandem affinity purification, epithelial cell, osteosarcoma cell line, PMID 19050071; pull down, fibroblast, kidney, PMID 18641390; affinity chromatography technology, PMID 20501938; two hybrid array, PMID 22028648; anti tag coimmunoprecipitation, PMID 24034250; affinity chromatography technology, PMID 19270696; affinity chromatography technology, PMID 18641390
BECN1 physically interacts with ATG14 (physical interaction). pull down, PMID 19050071; anti bait coimmunoprecipitation, PMID 19050071; fluorescent resonance energy transfer, PMID 20711182; two hybrid, PMID 19270696
BECN1 physically interacts with BCL2L1 (physical interaction). pull down, PMID 17659302; fluorescence polarization spectroscopy, PMID 17659302; nuclear magnetic resonance, PMID 17659302; two hybrid, PMID 9765397; pull down, PMID 18641390
BECN1 physically interacts with BECN1 (physical interaction; BECN1 as self, BECN1 as self). cosedimentation in solution, PMID 18641390; two hybrid, PMID 19270696; pull down, PMID 18641390
BECN1 physically interacts with UVRAG (physical interaction). pull down, PMID 19050071; isothermal titration calorimetry, PMID 18641390; anti tag coimmunoprecipitation, PMID 19050071; two hybrid, PMID 19270696; pull down, PMID 18641390
Complex of 3 interactors (physical association). anti tag coimmunoprecipitation, epithelial cell, embryonic kidney cell line, PMID 19270696
Complex of 3 interactors (physical association). coimmunoprecipitation, epithelial cell, embryonic kidney cell line, PMID 18843052
Complex of 4 interactors (physical association). coimmunoprecipitation, epithelial cell, embryonic kidney cell line, PMID 19270696
Complex of 5 interactors (physical association). coimmunoprecipitation, epithelial cell, embryonic kidney cell line, PMID 19270696
Complex of 9 interactors (physical association). anti tag coimmunoprecipitation, monocyte, peripheral blood, PMID 22423967
E2F4 interacts with BECN1 (physical association; BECN1 dna). chromatin immunoprecipitation assay, epithelial cell, cervical cancer cell line, PMID 11564866
ITPR1 interacts with BECN1 (physical association). coimmunoprecipitation, epithelial cell, cervical cancer cell line, PMID 19325567
PIK3C3 interacts with BECN1 (physical association). anti tag coimmunoprecipitation, epithelial cell, embryonic kidney cell line, PMID 18843052; tandem affinity purification, epithelial cell, breast adenocarcinoma cell line, PMID 19270696; anti tag coimmunoprecipitation, epithelial cell, breast adenocarcinoma cell line, PMID 19270696; coimmunoprecipitation, epithelial cell, cervical cancer cell line, PMID 17438366; tandem affinity purification, epithelial cell, embryonic kidney cell line, PMID 19050071; coimmunoprecipitation, epithelial cell, colorectal adenocarcinoma cell line, PMID 16179260; coimmunoprecipitation, myeloblast, promyelocytic leukemia cell line, PMID 18628207; coimmunoprecipitation, glioblastoma cell line, PMID 16390869; anti tag coimmunoprecipitation, epithelial cell, cervical cancer cell line, PMID 19713971; affinity chromatography technology, PMID 20562859; anti tag coimmunoprecipitation, PMID 19050071; affinity chromatography technology, PMID 21936852; affinity chromatography technology, PMID 18628207; anti bait coimmunoprecipitation, PMID 24472739; affinity chromatography technology, PMID 23974797; affinity chromatography technology, PMID 20711182; affinity chromatography technology, PMID 19270696; affinity chromatography technology, PMID 24980960; affinity chromatography technology, PMID 24980959; affinity chromatography technology, PMID 18843052; affinity chromatography technology, PMID 19050071; anti tag coimmunoprecipitation, PMID 23364696
RB1 interacts with BECN1 (physical association; BECN1 dna). chromatin immunoprecipitation assay, epithelial cell, cervical cancer cell line, PMID 11564866
RBL2 interacts with BECN1 (physical association; BECN1 dna). chromatin immunoprecipitation assay, epithelial cell, cervical cancer cell line, PMID 11564866